RHEA:57968: 8-epi-inunolide synthase

Enzyme classification: EC 1.14.14.170, 8-epi-inunolide synthase
Equation: germacra-1(10),4,11(13)-trien-12-oate + reduced [NADPH--hemoprotein reductase] + O2 = 8-epi-inunolide + oxidized [NADPH--hemoprotein reductase] + 2 H2O
Left side:
- germacra-1(10),4,11(13)-trien-12-oate: CHEBI:61301; formula C15H21O2, charge -1; SMILES C=C(C(=O)[O-])[C@H]1C/C=C(\C)CC/C=C(\C)CC1
- reduced [NADPH--hemoprotein reductase]: GENERIC:11964; reactive part FMNH2 (CHEBI:57618)
- O2 [dioxygen]: CHEBI:15379; formula O2, charge 0; SMILES O=O
Right side:
- 8-epi-inunolide: CHEBI:142470; formula C15H20O2, charge 0; SMILES C=C1C(=O)O[C@H]2C/C(C)=C/CC/C(C)=C/C[C@H]12
- oxidized [NADPH--hemoprotein reductase]: GENERIC:11965; reactive part FMN (CHEBI:58210)
- 2 x H2O [water]: CHEBI:15377; formula H2O, charge 0; SMILES O
Reaction SMILES (left to right): C=C(C(=O)[O-])[C@H]1C/C=C(\C)CC/C=C(\C)CC1.CC1=C(C)C=C2C(=C1)NC1=C(NC(=O)NC1=O)N2C[C@H](O)[C@H](O)[C@H](O)COP(=O)([O-])[O-].O=O>>[H][C@]12C/C(C)=C/CC/C(C)=C/C[C@]1([H])C(=C)C(=O)O2.CC1=C(C)C=C2C(=C1)/N=C1/C(=O)[N-]C(=O)N=C1N2C[C@H](O)[C@H](O)[C@H](O)COP(=O)([O-])[O-].[H]O[H].[H]O[H]
Status: approved, chemically balanced.
Cross-references: MetaCyc RXN-20051
Comment: Multi-step reaction: RHEA:58032 + RHEA:58036

Enzymes curated in Swiss-Prot (1 proteins, 1 organisms):
- Inula hupehensis (Inula helianthus-aquatilis subsp. hupehensis): CYP71BL6, Germacrene A acid 8-beta-hydroxylase (A0A2H4DGV8; physiological direction left-to-right; experimental; PMID:29086444)

Literature: PMID:29086444
